Relations of Homo sapiens TTC21B in Comparative Toxicogenomics Database, through Pathway Commons

TTC21B is affected by 4,4'-sulfonyldiphenol [PMID 31601247]; aflatoxin B1 [PMID 27153756, 30157460]; aristolochic acid A [PMID 33212167]; bisphenol A [PMID 30903817, 34947998]; dicrotophos [PMID 28302478]; nickel atom [PMID 25583101]; paracetamol [PMID 26690555].